Protein complexes predicted from mass spectrometry experiments, hu.MAP 3.0, confidence level 3 of 6 (1 is the highest)
Organism: Homo sapiens

Complex 08280.1: EYA2, ERCC6L, EYA1, EYA3, SIX2
Complex 08281.1: HNRNPA1, HNRNPA2B1, HNRNPH3, HNRNPA3, HNRNPA0, HNRNPD, HNRNPAB, FAM120A
Complex 08282.1: CHRNA3, ASIC2, TCTN1, TMEM17, B9D2, TMEM231, CC2D2A
Complex 08283.1: COMTD1, DIAPH3
Complex 08284.1: SLC17A2, ABCD4, KCNT2, ABCB9, UBQLN2
Complex 08285.1: NAA30, NAA35, NAA38
Complex 08286.1: IFI35, WFDC2, WDR81
Complex 08287.1: GNAT3, HRAS, OTUD3
Complex 08288.1: TBC1D8, BTNL9
Complex 08289.1: AHCYL1, PIP4K2A, PIP4K2B, GRM3, CHD9, MEX3C, MEX3B, PLCD3, PIP4K2C, PNISR, DIP2C
Complex 08290.1: ZBTB7B, NF1, SOX18, PWWP2B, RSRC2, P4HA3, KIF21A, AGAP1
Complex 08291.1: ZNF24, MZF1, ZSCAN18, ZNF396
Complex 08292.1: COQ9, OAT, NBR1, THEM5
Complex 08293.1: ZNF316, ZNF324, ZNF45, ZNF92, ZNF169, RBAK
Complex 08294.1: EIF4E2, GIGYF1, TARS1, EIF4ENIF1
Complex 08295.1: C1QTNF9B, PLOD2, PLOD3, COL5A2, COL4A2, C1QTNF9, COL5A1, COL18A1, COL9A3, COL9A2, COL13A1, COLGALT2, COLGALT1, RITA1, COL21A1, COLEC11, C1QTNF3
Complex 08296.1: BCAR1, NEDD9, SH2D3C
Complex 08297.1: CTXN1, CADM4, TSPAN16
Complex 08298.1: BTAF1, GSDME, RANBP6, CAND2, IPO7, SPN, MTOR, KNTC1, NUP160, THADA, HEATR3, VPS8, MIGA1, CIP2A, GBF1, HOOK2, VSIG2, XPO6, NUP85, XPO4, XPO5, FAM114A2, XPO7, TNPO3
Complex 08299.1: DOCK3, HS3ST2, HS3ST4
Complex 08300.1: NCS1, MAP3K9, ABHD6
Complex 08301.1: CIP2A, GBF1, SAAL1, C3orf18
Complex 08302.1: SAP18, ZC3H11A, NKTR, EIF4A3, SARNP, ZC3H14, PABPN1, GPALPP1, SPEN, PNN, GPATCH8, CCDC9
Complex 08303.1: AHSA1, SFXN1
Complex 08304.1: MARVELD2, COA1, ACAD9
Complex 08305.1: RBM25, JMJD6, PRPF38A, PHRF1, PUF60
Complex 08306.1: LRPAP1, LRP2, LRP1, LRP8
Complex 08307.1: ORC5, ORC2, CARTPT, ALKBH4, ORC3
Complex 08308.1: IMPA2, PCP4, ARSF, GPLD1, NT5C1A
Complex 08309.1: PTBP3, PTBP2
Complex 08310.1: ZNF865, AREG, ZNF77, LDLRAD1, TMC4, ZNF564, ZNF526, BRF1, DUOX1
Complex 08311.1: MT-CO2, NUP205
Complex 08312.1: PRC1, LTBR, BIRC3, CCDC121, TCHP, CFAP263
Complex 08313.1: TGM5, ALDH3A1, FABP5
Complex 08314.1: PSMB9, AKIRIN1, RNF181
Complex 08315.1: ZNF780A, RPL13, BEND7, ZNF317, ZNF184, TRIM56, ZNF624
Complex 08316.1: DDX3Y, ADAR, ADARB1
Complex 08317.1: RPL39, FGFBP1, TRIM56
Complex 08318.1: MIMS1, CISD1, FIS1
Complex 08319.1: RABGGTB, INPP5A, PGBD5, RAB7B, PPP1R16A
